Organism: Homo sapiens
Category: Metabolite Pathway / Drug Action

Summary:
Betahistine is a first-generation H1-antihistamine. H1-antihistamines interfere with the agonist action of histamine at the H1 receptor and are administered to attenuate inflammatory process in order to treat conditions such as allergic rhinitis, allergic conjunctivitis, and urticaria. Reducing the activity of the NF-κB immune response transcription factor through the phospholipase C and the phosphatidylinositol (PIP2) signalling pathways also decreases antigen presentation and the expression of pro-inflammatory cytokines, cell adhesion molecules, and chemotactic factors. Furthermore, lowering calcium ion concentration leads to increased mast cell stability which reduces further histamine release. First-generation antihistamines readily cross the blood-brain barrier and cause sedation and other adverse central nervous system (CNS) effects (e.g. nervousness and insomnia). Second-generation antihistamines are more selective for H1-receptors of the peripheral nervous system (PNS) and do not cross the blood-brain barrier. Consequently, these newer drugs elicit fewer adverse drug reactions.

Reactions:
1. Transport: Calcium [Endoplasmic Reticulum] => Calcium [Cytoplasm]; transporter: Inositol 1,4,5-trisphosphate receptor type 1 (ITPR1)
2. Histamine H1 receptor (Homo sapiens)_Gαq (Homo sapiens)_Guanosine diphosphate_Gβγ (Homo sapiens) (HRH1, GNAQ, GNB1, GNG2) => Histamine_Histamine H1 receptor (Homo sapiens) (HRH1) + Guanosine triphosphate_Gαq (Homo sapiens) (GNAQ) + Gβγ (GNB1, GNG2); in Cell Membrane
3. Water + phosphatidylinositol 4,5-bisphosphate => 1,2-diacyl-sn-glycerol + Inositol 1,4,5-trisphosphate; catalyst: 1-phosphatidylinositol 4,5-bisphosphate phosphodiesterase beta-1 (PLCB1); in Cell Membrane

Regulation:
[Guanosine triphosphate:Gαq] activates (+) Phospholipase C, beta 1
Histamine activates (+) [Histamine H1 receptor:Gαq:Guanosine diphosphate:Gβγ]
1,2-Diacyl-sn-glycerol activates (+) protein kinase C beta
Inositol 1,4,5-trisphosphate activates (+) Inositol 1,4,5-trisphosphate receptor type 1 (ITPR1)
protein kinase C beta activates (+) Nuclear factor NF-kappa-B p105 subunit (NFKB1)
Calcium activates (+) protein kinase C beta
Betahistine inhibits (-) [Histamine:Histamine H1 receptor]

Linked pathways:
Mast Cells Release Histamine via Histamine

Proteins:
Gβ (GNB1, P62873); Protein kinase C beta type (PRKCB, P05771); Inositol 1,4,5-trisphosphate receptor type 1 (ITPR1, Q14643); Guanine nucleotide-binding protein G(q) subunit alpha (GNAQ, P50148); 1-phosphatidylinositol 4,5-bisphosphate phosphodiesterase beta-1 (PLCB1, Q9NQ66); Gγ (GNG2, P59768); Nuclear factor NF-kappa-B p105 subunit (NFKB1, P19838); Histamine H1 receptor (HRH1, P35367)

Metabolites:
1,2-diacyl-sn-glycerol; Calcium; Guanosine diphosphate; Guanosine triphosphate; Histamine; Inositol 1,4,5-trisphosphate; Water; phosphatidylinositol 4,5-bisphosphate; Betahistine

References:
PMID 22035879, PMID 7913608, PMID 2174351, PMID 11118617, PMID 10760467, PMID 9628581, PMID 27108799, PMID 3095147, PMID 16710414, PMID 10833460, PMID 17974005

Pathway: Betahistine H1-Antihistamine Action (SMP0060744, PW061694)